aurka (ZFIN:ZDB-GENE-040801-161)
GO-CAM causal activity model. Organism: Danio rerio.

Annotated activities:
- aurka acts causally upstream of or within mitotic cell cycle [PMID 23351126]